A KEGG ortholog group

Reactions catalysed:
* Oleoyl-CoA + 2 Ferrocytochrome b5 + Oxygen + 2 H+ <=> Linoleoyl-CoA + 2 Ferricytochrome b5 + 2 H2O (R11043)
* Palmitoleoyl-CoA + 2 Ferrocytochrome b5 + Oxygen + 2 H+ <=> (9Z,12Z)-Hexadeca-9,12-dienoyl-CoA + 2 Ferricytochrome b5 + 2 H2O (R11044)

Pathways:
* Biosynthesis of unsaturated fatty acids (map01040)
* Metabolic pathways (map01100)
* Fatty acid metabolism (map01212)

Functional classification:
* KEGG Orthology (KO) > Brite Hierarchies > Protein families: metabolism > Lipid biosynthesis proteins
* Enzymes > 1. Oxidoreductases > 1.14  Acting on paired donors, with incorporation or reduction of molecular oxygen > 1.14.19  With oxidation of a pair of donors resulting in the reduction of O2 to two molecules of water > 1.14.19.6  acyl-CoA (9+3)-desaturase
* Enzymes > 1. Oxidoreductases > 1.14  Acting on paired donors, with incorporation or reduction of molecular oxygen > 1.14.19  With oxidation of a pair of donors resulting in the reduction of O2 to two molecules of water > 1.14.19.22  acyl-lipid omega-6 desaturase (cytochrome b5)
* Lipid biosynthesis proteins > Desaturase > Omega

The ortholog described above: omega-6 fatty acid desaturase / acyl-lipid omega-6 desaturase (Delta-12 desaturase)
KEGG ortholog K10256
Symbol: FAD2
EC: 1.14.19.6, 1.14.19.22

Genes in model organisms:
* Arabidopsis thaliana (thale cress): FAD2
* Oryza sativa japonica (Japanese rice): 4330523, 4343026, 4343027

Cross-references:
* GO: 0045485

References:
* Okuley J et al. Arabidopsis FAD2 gene encodes the enzyme that is essential for polyunsaturated lipid synthesis. Plant Cell 6:147-58 (1994) PMID:7907506
* Petrini GA et al. Trypanosoma brucei oleate desaturase may use a cytochrome b5-like domain in another desaturase as an electron donor. Eur J Biochem 271:1079-86 (2004) doi:10.1111/j.1432-1033.2004.04005.x
* Kainou K et al. Isolation of Delta12 and omega3-fatty acid desaturase genes from the yeast Kluyveromyces lactis and their heterologous expression to produce linoleic and alpha-linolenic acids in Saccharomyces cerevisiae. Yeast 23:605-12 (2006) doi:10.1002/yea.1378
